Promotional roles of MSC-derived exosomes in tumors
Dual Role of MSC-Derived Exosomes in Tumor Development. Rou Zhao, et al. Stem Cells Int. 2020;2020:8844730. PMC7499322, F2

Promotional roles of MSC-derived exosomes in tumors. MSC-derived exosomes can promote tumor growth and cell migration and confer drug resistance on gastric cancer by activating the Akt, ERK1/2, CaM-Ks, and Hedgehog pathways and transporting miR-221 to cancer cells. MSC-derived exosomes support multiple myeloma progression by shuttling LINC00461. Moreover, MSC-derived exosomes support breast cancer cell proliferation, metastasis, and reorganization through Hippo and Wnt pathways and by delivering exosomal TGF-b, C1q, semaphorins, MMP-2, miR-21, and miR-34a. MSC-derived exosomes promote osteosarcoma growth through the Hedgehog pathway. MSC-derived exosomes facilitate nasopharyngeal carcinoma progression through the delivery of FGF19. MSC-derived exosomes enhance the aggressiveness of glioblastoma and growth of glioma stem cells through the delivery of miR-1587.

Candidate Homo sapiens genes, from OCR of the figure and alias matching: MSC, MIR1587, FGF19
